Category: Ciliated bronchiolar cells
Organism: Homo sapiens
Source: UniProt tissue, tissue

Members (2):
GSTT2, GSTT2B